Type: synthetic organic

Targets:
1. diacylglycerol lipase α [DAGLA] (inhibitor, inhibition; pIC50 8.2; human; PMID 26668358)
2. diacylglycerol lipase β [DAGLB] (inhibitor, inhibition; pIC50 8.1; human; PMID 26668358)

Ligand: DO34